Pathway: spermidine biosynthesis
Organism: Thermococcus onnurineus (strain NA1)

Class: Amine and polyamine biosynthesis

Sub-pathway: spermidine from putrescine
Step 1 of 1: Polyamine aminopropyltransferase, gene speE (TON_1322), UniProt B6YXJ9, EC 2.5.1.16
  S-adenosyl 3-(methylsulfanyl)propylamine + putrescine = S-methyl-5'-thioadenosine + spermidine + H(+) [RHEA:12721]
  Location: Cytoplasm
  Evidence for the pathway: by sequence model
